Pathway figure: NFKB-pathway
Paper: Redox Regulation via Glutaredoxin-1 and Protein S-Glutathionylation. Reiko Matsui, et al. Antioxid Redox Signal.  April 1, 2020;32(10):677-700. PMC7047114, FIG. 6
Text mining of the figure suggests these Homo sapiens genes: TLR4, MYD88, IRAK1, IRAK4, TRAF6, GLRX

Caption: The NF-κB-pathway. The NF-κB inflammatory signaling pathway is regulated via S-glutathionylation at various checkpoints. S-glutathionylation inhibits TRAF6 and IKK-β as well as DNA binding of p50 and p65. Thus, Glrx promotes the inflammatory response. IκBα, an inhibitor of NF-κB; IKK-β, nuclear factor-kappa-β kinase subunit beta; IRAK1/4, interleukin-1 receptor-associated kinase 4; LPS, lipopolysaccharides; MyD88, myeloid differentiation primary response 88; NF-κB, nuclear factor-κB; TLR4, toll-like receptor 4. Color images are available online.
